dusp4 (ZFIN:ZDB-GENE-040426-709)
GO-CAM causal activity model. Organism: Danio rerio.

Annotated activities:
- dusp4 acts causally upstream of or within endodermal cell fate specification [PMID 18719100]
- dusp4 acts causally upstream of or within endoderm formation [PMID 18719100]